# Telcagepant (USAN)
KEGG drug D09391

[Properties]
* Formula: C26H27F5N6O3
* Exact mass: 566.2065
* Mol weight: 566.52

[Efficacy]
* Antimigraine, Calcitonin receptor-like receptor antagonist

[Targets]
* CALCRL

[Pathways of the targets]
* Neuroactive ligand-receptor interaction (hsa04080)
* Vascular smooth muscle contraction (hsa04270)

[Classification]
* Target-based classification of drugs > G Protein-coupled receptors > Secretin receptor family > Calcitonin > CALCRL

[Comment]
* Treatment of migraine
* Chemical structure group: DG01353

[Cross-references]
* CAS: 781649-09-0
* PubChem: 96026071
* PDB-CCD: N7R[PDBj]
* LigandBox: D09391
